Pigment biosynthesis in Penicillium expansum (Blue mold rot fungus)

Class: Pigment biosynthesis

Member: Conidial yellow pigment biosynthesis polyketide synthase melA, gene melA, UniProt A0A0A2KT65, EC 2.3.1.-
  6 malonyl-CoA + acetyl-CoA + 6 H(+) => naphtopyrone YWA1 + 6 CO2 + 7 CoA + H2O [RHEA:62652]
  Evidence for the pathway: experimental (PMID:35339702)
